Pathway figure: Comparative mechanisms of ferroptosis and cuproptosis
Paper: Ferroptosis and Cuproptosis in Cancer and Neurodegeneration: A Comprehensive Review of Modulation by Iron and Copper Chelators and Related Agents. Iogann Tolbatov, et al. Biomolecules. 2026 Mar;16(3). PMC13024704, F1
Candidate Homo sapiens genes, from OCR of the figure and alias matching: GPX4, FES, DLAT, FDX1

Caption: Comparative mechanisms of ferroptosis and cuproptosis. The diagram illustrates the distinct biochemical pathways leading to RCD cell death via iron and copper accumulation. Left panel (ferroptosis): cell death is driven by the accumulation of labile ferrous iron (Fe2+), which catalyzes the production of hydroxyl radicals (•OH) via the Fenton reaction. These radicals induce the peroxidation of PUFAs within the lipid membrane. This lethal process is physiologically countered by the GSH system, regulated by the enzyme GPX4, which coverts LOOH to LOH to maintain membrane integrity. Right panel (cuproptosis): copper-induced death occurs primarily within the mitochondrial matrix. Excess Cu2+ is reduced to Cu+ by the upstream regulator FDX1. The resulting Cu+ promotes the lipoylation and subsequent toxic aggregation of DLAT. This proteotoxic “clumping” (DLAT)n, combined with the destabilization and loss of Fe-S cluster proteins, leads to catastrophic mitochondrial metabolic failure. While both pathways share a reliance on metal-induced oxidative stress (highlighted by yellow arrows converging on the final execution of cell death), they represent fundamentally different modes of execution: lipid-driven membrane failure (ferroptosis) vs. protein-driven metabolic catastrophe (cuproptosis). Experimentally, these pathways are distinguished in nanomaterials-based systems by the specific detection of FDX1-dependent DLAT oligomerization versus GPX4-regulated lipid peroxidation
